MNXR192935: 2-hydroxy fatty acid dioxygenase

Reaction: CO2 (MNXM13) + a fatty acid (MNXM739618) + H2O (WATER) = a (2R)-2-hydroxycarboxylate (MNXM729443) + O2 (MNXM735438)
Not balanced or not checked.
Compounds:
- CO2 (MNXM13; chebi:16526), CO2, charge 0, SMILES O=C=O
- a fatty acid (MNXM739618; metacycM:Fatty-Acids), CO2*, charge -1, SMILES [*]C(=O)[O-]
- H2O (WATER; mnx:WATER), H2O, charge 0, SMILES [H]O[H]
- a (2R)-2-hydroxycarboxylate (MNXM729443; chebi:58314), C2H2O3*, charge -1, SMILES [*][C@@H](O)C(=O)[O-]
- O2 (MNXM735438; chebi:15379), O2, charge 0, SMILES O=O
EC numbers: 1.14.18.12 (2-hydroxy fatty acid dioxygenase)

The same reaction in each source database:
- MetaCyc RXN-21180: a (2R)-2-hydroxyfatty acid + dioxygen => a fatty acid + CO2 + H2O
